Possible Homo sapiens genes, matched automatically to the figure's text: WT1, TBX18, ITK, SLC22A3, TGFB1, TGFB2, TGFB3, WNT1, WNT2, WNT2B, WNT3, WNT3A, WNT4, WNT6, WNT7A, WNT7B, WNT8A, WNT8B, WNT9A, WNT9B, WNT10A, WNT10B, WNT11, WNT16, WNT5A, WNT5B, DHH, IHH, SHH, VEGFA, VEGFB, VEGFC, VEGFD, PGF, FGF1, FGF2, FGF3, FGF4, FGF5, FGF6, FGF7, FGF8, FGF9, FGF10, FGF11, FGF12, FGF13, FGF14, FGF16, FGF17, FGF18, FGF19, FGF20, FGF21, FGF22, FGF23, SMARCA4, SMARCA1, IL6

Caption: Epicardial plasticity. Role of the epicardium during heart development (left) and in response to myocardial infarction (right). During embryogenesis, cells from the proepicardial organ migrate to envelop the myocardium, forming the epicardium. A subset of epicardial cells undergoes epithelial-to-mesenchymal transition (EMT), generating epicardial-derived cells (EPDCs) that invade the myocardium and differentiate primarily into fibroblasts, vascular smooth muscle cells, and pericytes. Their potential to form cardiomyocytes and coronary endothelial cells remains a matter of ongoing debate (dotted line). Beyond direct differentiation, the epicardium contributes to heart development by secreting paracrine factors that promote cardiomyocyte proliferation, regulate extracellular matrix remodeling, and support coronary vessel formation. In the adult heart, following myocardial infarction, injury-induced signals reactivate the adult epicardium, upregulating developmental transcription factors such as WT1 and Tbx18, along with epigenetic regulation via the BRG1–SWI/SNF complex, triggering EMT, epicardial proliferation, and the release of paracrine factors. Key signaling pathways govern EPDC activation and the release of VEGF, FGF, and IL-6. These signals promote angiogenesis, inflammation modulation, and cell proliferation and differentiation in the ischemic myocardium, reflecting an evolutionarily conserved mechanism of cardiac repair. Created in https://BioRender.com
Paper: Epicardial cell activation as a paradigm shift in cardiac repair and regeneration. Roberto Vanni, et al. Stem Cells Transl Med. 2026 Feb;15(2). PMC12907021, F1
Pathway figure: Epicardial plasticity
